EC 1.1.1.198: (+)-borneol dehydrogenase (BRENDA) (part 1 of 2)
Synonyms: AaBDH, ADH2, BDH, BDH1, BDH2, BDH3, bicyclic monoterpenol dehydrogenase, borneol dehydrogenase, borneol-type dehydrogenase 1, EC 1.1.1.182, TCK1_3449, THL1_4180
BRENDA pathways: camphor biosynthesis
KEGG pathways: Biosynthesis of secondary metabolites; Limonene and pinene degradation; Monoterpenoid biosynthesis
MetaCyc pathways: (+)-camphor biosynthesis; (4S)-carveol and (4S)-dihydrocarveol degradation; geraniol and nerol degradation

Dehal, S.S.; Croteau, R. Metabolism of monoterpenes: Specificity of the dehydrogenases responsible for the biosynthesis of camphor, 3-thujone, and 3-isothujone (1987), Arch. Biochem. Biophys., 258, 287-291.
Organisms: Salvia officinalis
Protein: sage
Natural substrates and products: (+)-borneol + NAD+ -> (+)-camphor + NADH
Cofactors: NAD+; NADP+ (65-85% as efficient as NAD+)
Source tissue: leaf; leaf epidermis
Molecular weight: 92000 Da (gel filtration)
Purification: partial

Croteau, R.; Hooper, C.L.; Felton, M. Biosynthesis of monoterpenes. Partial purification and characterization of a bicyclic monoterpenol dehydrogenase from sage (Salvia officinalis) (1978), Arch. Biochem. Biophys., 188, 182-193.
Organisms: Salvia officinalis
Protein: sage
Natural substrates and products: (+)-borneol + NAD+ <=> (+)-camphor + NADH (B-site stereospecific, partially reversible)
Substrates and products: (+)-dihydrocarveol + NAD+ -> (-)-dihydrocarvone + NADH (poor substrate); (+)-endo-fenchol + NAD+ -> 1,3,3-trimethyl-bicyclo[2.2.1]heptan-2-one + NADH (26% of the activity compared to (+)-borneol); (+)-isoborneol + NAD+ -> (+)-isocamphor + NADH (nearly the same activity compared to (+)-borneol); (-)-borneol + NAD+ -> (-)-camphor + NADH + H+ (36% of the activity compared to (+)-borneol); (-)-endo-fenchol + NAD+ -> 1,3,3-trimethyl-bicyclo[2.2.1]heptan-2-one + NADH (poor substrate); (-)-isoborneol + NAD+ -> (-)-isocamphor + NADH (30% of the activity compared to (+)-borneol); (-)-neothujol + NAD+ -> (-)-neothujone + NADH (65% of the activity compared to (+)-borneol); (-)-thujol + NAD+ -> (-)-thujone + NADH (2fold higher activity than for (+)-borneol); (1R)-menthol + NAD+ -> (1R)-trans-p-menthan-3-one + NADH (poor substrate); geraniol + NAD+ -> geranial + NADH + H+ (poor substrate); nerol + NAD+ -> neryl aldehyde + NADH (poor substrate)
Cofactors: NAD+; NADP+ (25% as efficient as NAD+)
Inhibitors (-): (+)-Camphor (27% inhibition at 0.5 mM); (-)-Thujol (competitive inhibition of (+)-borneol oxidation); 8-hydroxyquinoline (57% inhibition at 1 mM); Borate (inhibition of borneol oxidation); Cu2+ (85% inhibition at 2 mM); ethylenediaminetetraacetate (slight inhibition at 1 mM); Hg2+ (nearly complete inhibition at 2 mM); iodoacetamide (41% inhibition at 1 mM); N-ethylmaleimide (53% inhibition at 1 mM); NaCN (slight inhibition at 1 mM); NADH (46% inhibition at 1 mM); NaN3 (slight inhibition at 1 mM); o-phenanthroline (slight inhibition at 1 mM); p-hydroxymercuribenzoate (50% inhibition at 0.05 mM); Pb2+ (26% inhibition at 2 mM)
KM: 0.03 mM for (+)-borneol; 0.041 mM for (-)-Thujol; 0.07 mM for NAD+
Source tissue: leaf
Molecular weight: 91000 Da (gel filtration)
pH optimum: 8
pH stability: 8 (most stable around)
Storage: 0°C, 0.1 M sodium phosphate, pH 8.0, 15% glycerol, 20 mM 2-mercaptoethanol, 3 days, 25% loss of activity
Purification: near homogeneity, chromatography techniques, affinity chromatography

Sarker, L.S.; Galata, M.; Demissie, Z.A.; Mahmoud, S.S. Molecular cloning and functional characterization of borneol dehydrogenase from the glandular trichomes of Lavandula x intermedia (2012), Arch. Biochem. Biophys., 528, 163-170.
Organisms: Lavandula x intermedia
Protein: BDH (K4N0V2)
Substrates and products: (+)-borneol + NAD+ => (+)-camphor + NADH + H+ (product: camphor is the only product); no substrate: 1,8-cineole, citronellol, linalool, lavandulol, nerol, geraniol, perillyl alcohol, and farnesol. The reverse reduction assay in which camphor is used as a substrate and NADH as a cofactor, does not produce detectable amounts of borneol or other products
Cofactors: no cofactor: NADP+; NAD+
KM: 0.053 mM for (+)-borneol (pH 8.0, 32°C)
kcat: 0.0004 s-1 for (+)-borneol (pH 8.0, 32°C)
Source tissue: flower (transcripts are specifically expressed in glandular trichomes of mature flowers); trichome (transcripts are specifically expressed in glandular trichomes of mature flowers)
Subunits: x * 27500, calculated
Molecular weight: 27500 Da (x * 27500, calculated)
Cloning: expression in Escherichia coli

Polichuk, D.R.; Zhang, Y.; Reed, D.W.; Schmidt, J.F.; Covello, P.S. A glandular trichome-specific monoterpene alcohol dehydrogenase from Artemisia annua (2010), Phytochemistry, 71, 1264-1269.
Organisms: Artemisia annua
Protein: Adh2 (E5DD06)
Substrates and products: (+)-borneol + NAD+ -> (+)-camphor + NADH + H+; (-)-artemisia alcohol + NAD+ -> artemisia ketone + NADH + H+; (-)-borneol + NAD+ -> (+)-camphor + NADH + H+; (-)-cis-carveol + NAD+ -> (-)-carvone + NADH + H+; (-)-trans-carveol + NAD+ -> (-)-carvone + NADH + H+; (-)-trans-pinocarveol + NAD+ -> (-)-pinocarvone + NADH + H+; no substrates: citronellol, lavandulol, myrtenol, and (S)-(-)-perillyl alcohol, artemisinic alcohol, farnesol, khusinol, and santalol, secoisolariciresinol, larixol, phytol, retinol, benzyl alcohol, cinnamyl alcohol, 2-cyclohexen-1-ol, and 3-methyl-2-buten-1-ol
Cofactors: no cofactor: NADP+; NAD+
KM: 0.027 mM for (-)-cis-carveol (pH 9.5, 30°C); 0.086 mM for (-)-artemisia alcohol (pH 9.5, 30°C)
Specific activity: 2.17 µmol/min/mg (substrate (-)-borneol, pH 9.5, 30°C); 5.33 µmol/min/mg (substrate (+)-borneol, pH 9.5, 30°C); 10.33 µmol/min/mg (substrate (-)-trans-pinocarveol, pH 9.5, 30°C); 13.5 µmol/min/mg (substrate (-)-trans-carveol, pH 9.5, 30°C); 35.7 µmol/min/mg (substrate (-)-artemisia alcohol, pH 9.5, 30°C); 147.4 µmol/min/mg (substrate (-)-cis-carveol, pH 9.5, 30°C)
Source tissue: trichome (high expression in glandular trichome)
pH optimum: 10
Names used: ADH2

Tsang, H.L.; Huang, J.L.; Lin, Y.H.; Huang, K.F.; Lu, P.L.; Lin, G.H.; Khine, A.A.; Hu, A.; Chen, H.P. Borneol dehydrogenase from Pseudomonas sp. strain TCU-HL1 catalyzes the oxidation of (+)-borneol and its isomers to camphor (2016), Appl. Environ. Microbiol., 82, 6378-6385.
Organisms: Pseudomonas sp.
Protein: A0A1B3EB36 (a borneol-degrading strain, isolated from soil samples collected in Hualien County, Taiwan)
Natural substrates and products: (+)-borneol + NAD+ <=> (+)-camphor + NADH + H+; GC-MS analysis of borneol degradation metabolites
Substrates and products: (+)-borneol + NAD+ -> (+)-camphor + NADH + H+ (stereospecific reaction); (+)-borneol + NADP+ <=> (+)-camphor + NADPH + H+; the enzyme is also active with (-)-borneol, reaction of EC 1.1.1.227
Cofactors: an N-terminal conserved Gly13-X-X-X-Gly17-X-Gly19 sequence motif is present in the NAD(H)-binding region; NAD+ (strong preference for NAD+ over NADP+ is observed. When cofactor NAD+ is replaced by NADP+, the catalytic rate of refolded BDH is reduced to below 5% compared to NAD+. NAD+ docking into the active site of the BDH homology model for binding domain and mode analysis); NADP+ (strong preference for NAD+ over NADP+ is observed. When cofactor NAD+ is replaced by NADP+, the catalytic rate of refolded BDH is reduced to below 5% compared to NAD+)
KM: 0.2 mM for (+)-borneol (recombinant enzyme, pH 8.5, 22°C)
kcat: 0.75 s-1 for (+)-borneol (recombinant enzyme, pH 8.5, 22°C)
Function: evolution (BDH is a member of the NAD+-dependent dehydrogenases); metabolism (the enzyme from the soil microorganism is involved in degradation of borneol through a camphor degradation pathway, pathway overview. Borneol is converted into camphor by BDH in borneol-degrading strain, Pseudomonas sp. strain TCU-HL1 and is further decomposed through a camphor degradation pathway); enzyme three-dimensional structural modelling, and docking analysis, overview
Source tissue: strain TCU-HL1 is able to use borneol as the sole carbon source
Subunits: monomer (1 * 30000-40000, SDS-PAGE, 1 * 27600, about, sequence calculation, x * 30000-40000, recombinant enzyme, SDS-PAGE); enzyme three-dimensional structural molecular modeling and docking
Molecular weight: 27600 Da
pH optimum: 8.5 (assay at)
Temperature optimum: 22 °C (assay at room temperature)
pI: 5.66 (sequence calculation)
Cloning: gene bdh, DNA and amino acid sequence determination and analysis, recombinnat expression in inclusion bodies in Escherichia coli strain BL21
Purification: recombinant enzyme refolded from inclusion bodies after expression in Escherichia coli strain BL21 by anion exchange chromatography and dialysis for refolding, native enzyme from strain TCU-HL1 by hydrophobic interaction and anion exchange chromatography
Renaturation: recombinant enzyme from Escherichia coli inclusion bodies, solubilized in 25 ml of 0.1 M potassium phosphate buffer, pH 7.0, containing 6 M urea, 10 mM DTT, and 1 mM EDTA, for 2 h at room temperature stirred. Refolding by dissolution in 8 M urea and dialysis against 10 mM potassium phosphate buffer in the presence of 10% glycerol results in an inactive enzyme
Names used: BDH; THL1_4180

Fu, X.; Shi, P.; Shen, Q.; Jiang, W.; Tang, Y.; Lv, Z.; Yan, T.; Li, L.; Wang, G.; Sun, X.; Tang, K. T-shaped trichome-specific expression of monoterpene synthase ADH2 using promoter-beta-GUS fusion in transgenic Artemisia annua L (2016), Biotechnol. Appl. Biochem., 63, 834-840.
Organisms: Artemisia annua
Source tissue: leaf (ADH2 gene is highly expressed in old leaves, whereas the artemisinin biosynthetic genes are mainly expressed in bud and young leaves. The expression of ADH2 gene increases quickly during leaf development. ADH2 expression is exclusively located to T-shaped trichome, not glandular secretory trichome)
Names used: ADH2

Tian, N.; Tang, Y.; Xiong, S.; Tian, D.; Chen, Y.; Wu, D.; Liu, Z.; Liu, S. Molecular cloning and functional identification of a novel borneol dehydrogenase from Artemisia annua L. (2015), Ind. Crops Prod., 77, 190-195.
Organisms: Artemisia annua
Protein: A0A191ZDL6
Natural substrates and products: (+)-borneol + NAD+ <=> (+)-camphor + NADH + H+
Substrates and products: (+)-borneol + NADP+ <=> (+)-camphor + NADPH + H+; substrate specificity, overview. No activity with other monoterpene alcohol, several kinds of monoterpene alcohols including (-)-artemisia alcohol, cis-carveol, trans-carveol, and trans-pinocarveol. The enzyme is specific for (+)-borneol
Cofactors: enzyme AaBDH is active in the presence of cofactor NADP+ or NAD+, NAD+ is the preferred cofactor; NAD+; NADP+ (low activity)
KM: Michaelis-Menten kinetics; 0.0483 mM for (+)-borneol (pH 9.0, 33°C, recombinant enzyme)
kcat: 0.0058 s-1 for (+)-borneol (pH 9.0, 33°C, recombinant enzyme)
Subunits: x * 31040, sequence calculation
Molecular weight: 31040 Da
pH optimum: 9 (recombinant enzyme)
Temperature optimum: 33 °C (recombinant enzyme)
pI: 6.16 (sequence calculation)
Cloning: gene bdh, DNA and amino acid sequence determination and analysis, library construction of genes involved in camphor biosynthesis from different cultivars, sequence comparisons, phylogenetic tree of plant alcohol dehydrogenase, recombinant expression of His-tagged enzyme in Escherichia coli strain BL21(DE3), semi-quantitative RT-PCR enzyme expression analysis
Purification: recombinant His-tagged enzyme from Escherichia coli strain BL21(DE3) by nickel affinity chromatography and desalting gel filtration
Names used: AaBDH

Khine, A.; Chen, H.; Huang, K.; Ko, T. Structural characterization of borneol dehydrogenase from Pseudomonas sp. TCU-HL1 (2020), Acta Crystallogr. Sect. F, 76, 309-313 .
Organisms: Pseudomonas sp. TCU-HL1
Protein: A0A1B3EB36
Natural substrates and products: (+)-borneol + NAD+ -> (+)-camphor + NADH + H+
Cofactors: NAD+
Crystal structure: sitting drop vapor diffusion method, using 30% (w/v) PEG 8000, 0.1 M sodium acetate pH 4.5, 0.2 M lithium sulfate; to 1.84 A resolution. Protein features a seven-stranded antiparallel beta-sheet flanked by three alpha-helices on each side
Cloning: expressed in Escherichia coli BL21(DE3) cells; expression in Escherichia coli
Purification: ammonium sulfate saturation, phenyl Sepharose column chromatography, and Q Sepharose column chromatography
Application: synthesis (recombinant borneol dehydrogenase is found in inclusion bodies when expressed in Escherichia coli. Changing the medium from lysogeny broth to Terrific Broth yield a soluble form of the enzyme)
Names used: BDH; BDH1; borneol dehydrogenase; THL1_4180

Hofer, M.; Diener, J.; Begander, B.; Kourist, R.; Sieber, V. Engineering of a borneol dehydrogenase from P. putida for the enzymatic resolution of camphor (2021), Appl. Microbiol. Biotechnol., 105, 3159-3167 .
Organisms: Pseudomonas putida, Pseudomonas putida ATCC 17453, Pseudomonas sp. ATCC 17453
Natural substrates and products: (+)-borneol + NAD+ <=> (+)-camphor + NADH + H+ [Pseudomonas sp. ATCC 17453]; (+)-camphor + NADH + H+ <=> (+)-borneol + NAD+ [Pseudomonas sp. ATCC 17453]
Substrates and products: (+)-borneol + NAD+ <=> (+)-camphor + NADH + H+ [Pseudomonas putida, Pseudomonas putida ATCC 17453]; (+)-camphor + NADH + H+ <=> (+)-borneol + NAD+ [Pseudomonas putida, Pseudomonas putida ATCC 17453]; (+)-isoborneol + NAD+ -> (+)-isocamphor + NADH + H+ [Pseudomonas putida, Pseudomonas putida ATCC 17453]; (+/-)-isoborneol + NADH + H+ -> ? [Pseudomonas sp. ATCC 17453]; (-)-borneol + NAD+ -> (-)-camphor + NADH + H+ [Pseudomonas sp. ATCC 17453]; (1R)-(+)-camphor + (1S)-(-)-camphor + NADH + H+ -> (+)-borneol + (1S)-(-)-camphor + NAD+ [Pseudomonas sp. ATCC 17453]; enzyme also catalyzes the reaction of (-)-borneol and (-)-camphor, reaction of EC 1.1.1.227. No substrates: isopropanol, cyclopentanol, cyclohexanol, 1,2-butandiol, 2-butanol, L-carveol, and DL-menthol [Pseudomonas putida, Pseudomonas putida ATCC 17453]; isopropanol, cyclopentanol, cyclohexanol, 1,2-butandiol, (+/-)-2-butanol, L-carveol, and DL-menthol are not accepted as substrates [Pseudomonas sp. ATCC 17453]
Cofactors: NAD+ [Pseudomonas sp. ATCC 17453]
KM: 0.006 mM for NAD+ (wild type enzyme, at pH 7.5 and 30°C) [Pseudomonas sp. ATCC 17453]; 0.06 mM for NAD+ (wild-type, pH 7.5, 30°C) [Pseudomonas putida]; 0.095 mM for (+)-borneol (wild-type, pH 7.5, 30°C) [Pseudomonas putida]; 0.095 mM for (+)-borneol (wild type enzyme, at pH 7.5 and 30°C) [Pseudomonas sp. ATCC 17453]; 0.115 mM for (-)-borneol (wild type enzyme, at pH 7.5 and 30°C) [Pseudomonas sp. ATCC 17453]; 0.28 mM for (+)-borneol (mutant enzyme S146A/Y188A, at pH 7.5 and 30°C) [Pseudomonas sp. ATCC 17453]; 0.28 mM for (+)-borneol (mutant Y188A, pH 7.5, 30°C) [Pseudomonas putida]; 0.34 mM for (-)-borneol (mutant enzyme S146A/Y188A, at pH 7.5 and 30°C) [Pseudomonas sp. ATCC 17453]; 0.46 mM for (+)-borneol (mutant enzyme S146A/Y188T, at pH 7.5 and 30°C) [Pseudomonas sp. ATCC 17453]; 0.46 mM for (+)-borneol (mutant Y188T, pH 7.5, 30°C) [Pseudomonas putida]; 0.73 mM for (-)-borneol (mutant enzyme S146A/Y188T, at pH 7.5 and 30°C) [Pseudomonas sp. ATCC 17453]
kcat: 0.006 s-1 for NAD+ (at pH 7.5 and 30°C) [Pseudomonas sp. ATCC 17453]; 0.07 s-1 for (-)-borneol (mutant enzyme S146A/Y188A, at pH 7.5 and 30°C) [Pseudomonas sp. ATCC 17453]; 0.13 s-1 for (-)-borneol (mutant enzyme S146A/Y188T, at pH 7.5 and 30°C) [Pseudomonas sp. ATCC 17453]; 0.89 s-1 for (+)-borneol (wild-type, pH 7.5, 30°C) [Pseudomonas putida]; 0.89 s-1 for (+)-borneol (at pH 7.5 and 30°C) [Pseudomonas sp. ATCC 17453]; 0.97 s-1 for (-)-borneol (at pH 7.5 and 30°C) [Pseudomonas sp. ATCC 17453]; 1.51 s-1 for (+)-borneol (mutant enzyme S146A/Y188A, at pH 7.5 and 30°C) [Pseudomonas sp. ATCC 17453]; 1.51 s-1 for (+)-borneol (mutant Y188A, pH 7.5, 30°C) [Pseudomonas putida]; 3.32 s-1 for (+)-borneol (mutant enzyme S146A/Y188T, at pH 7.5 and 30°C) [Pseudomonas sp. ATCC 17453]; 3.32 s-1 for (+)-borneol (mutant Y188T, pH 7.5, 30°C) [Pseudomonas putida]
Variants: E145G (the mutant shows a significant increase in (+)-camphor selectivity compared to the wild type enzyme) [Pseudomonas sp. ATCC 17453]; E145L/Y188A (the mutant shows a significant increase in (+)-camphor selectivity compared to the wild type enzyme) [Pseudomonas sp. ATCC 17453]; E145M/Y188A (the mutant shows a significant increase in (+)-camphor selectivity compared to the wild type enzyme) [Pseudomonas sp. ATCC 17453]; E145M/Y188T (the mutant shows a significant increase in (+)-camphor selectivity compared to the wild type enzyme) [Pseudomonas sp. ATCC 17453]; E145S/Y188A (the mutant shows a significant increase in (+)-camphor selectivity compared to the wild type enzyme) [Pseudomonas sp. ATCC 17453]; E145S/Y188T (the mutant shows a significant increase in (+)-camphor selectivity compared to the wild type enzyme) [Pseudomonas sp. ATCC 17453]; S145H (the mutant shows a significant increase in (+)-camphor selectivity compared to the wild type enzyme) [Pseudomonas sp. ATCC 17453]; S145L (the mutant shows a significant increase in (+)-camphor selectivity compared to the wild type enzyme) [Pseudomonas sp. ATCC 17453]; S145M (the mutant shows a significant increase in (+)-camphor selectivity compared to the wild type enzyme) [Pseudomonas sp. ATCC 17453]; S145S (the mutant shows a significant increase in (+)-camphor selectivity compared to the wild type enzyme) [Pseudomonas sp. ATCC 17453]; S146A (the mutant shows a significant increase in (+)-camphor selectivity compared to the wild type enzyme) [Pseudomonas sp. ATCC 17453]; S146A/Y188A (the mutant shows a significant increase in (+)-camphor selectivity compared to the wild type enzyme) [Pseudomonas sp. ATCC 17453]; S146A/Y188T (the mutant shows a significant increase in (+)-camphor selectivity compared to the wild type enzyme) [Pseudomonas sp. ATCC 17453]; Y188A (mutant catalyzes stereoselective reduction of racemic camphor with 23% conversion and 99% enantiomeric excess) [Pseudomonas putida]; Y188A (the mutant shows a significant increase in (+)-camphor selectivity compared to the wild type enzyme) [Pseudomonas sp. ATCC 17453]; Y188I (the mutant shows a significant increase in (+)-camphor selectivity compared to the wild type enzyme) [Pseudomonas sp. ATCC 17453]; Y188L (the mutant shows a significant increase in (+)-camphor selectivity compared to the wild type enzyme) [Pseudomonas sp. ATCC 17453]; Y188T (mutant catalyzes stereoselective reduction of racemic camphor with 22% conversion and 99% enantiomeric excess) [Pseudomonas putida]; Y188T (the mutant shows a significant increase in (+)-camphor selectivity compared to the wild type enzyme) [Pseudomonas sp. ATCC 17453]; Y188V (the mutant shows a significant increase in (+)-camphor selectivity compared to the wild type enzyme) [Pseudomonas sp. ATCC 17453]
Subunits: x * 31000, SDS-PAGE [Pseudomonas sp. ATCC 17453]; x * 27500, calculated from amino acid sequence [Pseudomonas sp. ATCC 17453]; x * 27500, calculated from sequence, x * 31000, SDS-PAGE [Pseudomonas putida]
pH optimum: 4.5 (pH optimum for the reduction of camphor) [Pseudomonas sp. ATCC 17453]; 4.5 (reduction of camphor) [Pseudomonas putida]; 7.5 (oxidation of borneol) [Pseudomonas putida]; 7.5 (pH optimum for the oxidation of (+/-)-borneol) [Pseudomonas sp. ATCC 17453]
Temperature optimum: 30 °C [Pseudomonas putida, Pseudomonas sp. ATCC 17453]
pI: 5.4 (calculated from sequence) [Pseudomonas putida]
Cloning: expressed in Escherichia coli BL21(DE3) cells [Pseudomonas sp. ATCC 17453]
Purification: HisTrap column chromatography [Pseudomonas sp. ATCC 17453]
Names used: BDH [Pseudomonas sp. ATCC 17453]; BDH1 (cf. EC 1.1.1.227) [Pseudomonas putida]

Chanique, A.; Dimos, N.; Drienovska, I.; Calderini, E.; Pantin, M.; Helmer, C.; Hofer, M.; Sieber, V.; Parra, L.; Loll, B.; Kourist, R. A structural view on the stereospecificity of plant borneol-type dehydrogenases (2021), ChemCatChem, 13, 2262-2277 .
Organisms: Pseudomonas sp. TCU-HL1, Salvia officinalis, Salvia rosmarinus
Natural substrates and products: (+)-borneol + NAD+ -> (+)-camphor + NADH + H+ [Salvia rosmarinus, Pseudomonas sp. TCU-HL1]
Substrates and products: (+)-borneol + NAD+ -> (+)-camphor + NADH + H+ [Salvia officinalis]; (+)-endo-norborneol + NAD+ -> (-)-exonorcamphor + NADH + H+ [Salvia rosmarinus, Pseudomonas sp. TCU-HL1]; (+)-fenchol + NAD+ -> (-)-fenchone + NADH + H+ [Salvia rosmarinus, Pseudomonas sp. TCU-HL1]; (+)-isoborneol + NAD+ -> (-)-camphor + NADH + H+ [Salvia rosmarinus, Pseudomonas sp. TCU-HL1]; (+/-)-borneol + NAD+ -> (+/-)-camphor + NADH + H+ [Salvia rosmarinus, Pseudomonas sp. TCU-HL1]; (-)-carveol + NAD+ -> ? [Salvia rosmarinus, Pseudomonas sp. TCU-HL1]; (-)-cis-carveol + NAD+ -> (-)-carvone + NADH + H+ [Salvia officinalis]; (-)-exo-norborneol + NAD+ -> (+)-exonorcamphor + NADH + H+ [Salvia rosmarinus, Pseudomonas sp. TCU-HL1]; 2-hydroxyheptanol + NAD+ -> 2-oxoheptanol + NADH + H+ [Salvia officinalis]; 2-methyl cyclohexanol + NAD+ -> ? [Salvia rosmarinus, Pseudomonas sp. TCU-HL1]; 2-methylcyclohexanol + NAD+ -> 2-methylcyclohexanone + NADH + H+ [Salvia officinalis]; 3-hydroxyoctanol + NAD+ -> 3-oxooctanol + NADH + H+ [Salvia officinalis]; 3-methyl cyclohexanol + NAD+ -> 3-methycyclohexanone + NADH + H+ [Salvia officinalis]; 3-methyl cyclohexanol + NAD+ -> ? [Salvia rosmarinus, Pseudomonas sp. TCU-HL1]; 4-methyl cyclohexanol + NAD+ -> ? [Salvia rosmarinus, Pseudomonas sp. TCU-HL1]; cyclohexanol + NAD+ -> ? [Salvia rosmarinus, Pseudomonas sp. TCU-HL1]; heptan-2-ol + NAD+ -> ? [Salvia rosmarinus, Pseudomonas sp. TCU-HL1]; isoforms BDH1 and BDH2 also accept monocyclic and linear substrates, clearly favoring secondary alcohols over primary alcohols. No substrate: menthol [Salvia officinalis]; no activity with menthol [Salvia rosmarinus, Pseudomonas sp. TCU-HL1]; octan-3-ol + NAD+ -> ? [Salvia rosmarinus, Pseudomonas sp. TCU-HL1]; propan-1-ol + NAD+ -> ? [Salvia rosmarinus, Pseudomonas sp. TCU-HL1]
Cofactors: NAD+ [Salvia rosmarinus, Pseudomonas sp. TCU-HL1]
Specific activity: 0.0029 µmol/min/mg (with (-)-carveol as substrate, at pH 7.5 and 25°C) [Salvia rosmarinus]; 0.0032 µmol/min/mg (with propan-1-ol as substrate, at pH 7.5 and 25°C) [Pseudomonas sp. TCU-HL1]; 0.0033 µmol/min/mg (with cyclohexanol as substrate, at pH 7.5 and 25°C) [Salvia rosmarinus]; 0.0033 µmol/min/mg (with propan-1-ol as substrate, at pH 7.5 and 25°C) [Salvia rosmarinus]; 0.0039 µmol/min/mg (with (+)-endo-norborneol as substrate, at pH 7.5 and 25°C) [Salvia rosmarinus]; 0.0044 µmol/min/mg (with 3-methyl cyclohexanol as substrate, at pH 7.5 and 25°C) [Salvia rosmarinus]; 0.0046 µmol/min/mg (with (+)-fenchol as substrate, at pH 7.5 and 25°C) [Salvia rosmarinus]; 0.0048 µmol/min/mg (with (-)-exo-norborneol as substrate, at pH 7.5 and 25°C) [Salvia rosmarinus]; 0.005 µmol/min/mg (with (-)-carveol as substrate, at pH 7.5 and 25°C) [Pseudomonas sp. TCU-HL1]; 0.0062 µmol/min/mg (with heptan-2-ol as substrate, at pH 7.5 and 25°C) [Pseudomonas sp. TCU-HL1]; 0.0083 µmol/min/mg (with 4-methyl cyclohexanol as substrate, at pH 7.5 and 25°C) [Salvia rosmarinus]; 0.0098 µmol/min/mg (with heptan-2-ol as substrate, at pH 7.5 and 25°C) [Salvia rosmarinus]; 0.01 µmol/min/mg (with 2-methyl cyclohexanol as substrate, at pH 7.5 and 25°C) [Salvia rosmarinus]; 0.011 µmol/min/mg (with 4-methyl cyclohexanol as substrate, at pH 7.5 and 25°C) [Pseudomonas sp. TCU-HL1]; 0.013 µmol/min/mg (with octan-3-ol as substrate, at pH 7.5 and 25°C) [Salvia rosmarinus]; 0.018 µmol/min/mg (with 3-methyl cyclohexanol as substrate, at pH 7.5 and 25°C) [Pseudomonas sp. TCU-HL1]; 0.023 µmol/min/mg (with 2-methyl cyclohexanol as substrate, at pH 7.5 and 25°C) [Pseudomonas sp. TCU-HL1]; 0.024 µmol/min/mg (with (+)-isoborneol as substrate, at pH 7.5 and 25°C) [Salvia rosmarinus]; 0.028 µmol/min/mg (with (+)-endo-norborneol as substrate, at pH 7.5 and 25°C) [Pseudomonas sp. TCU-HL1]; 0.028 µmol/min/mg (with cyclohexanol as substrate, at pH 7.5 and 25°C) [Pseudomonas sp. TCU-HL1]; 0.03 µmol/min/mg (with (+)-fenchol as substrate, at pH 7.5 and 25°C) [Pseudomonas sp. TCU-HL1]; 0.03 µmol/min/mg (with (+/-)-borneol as substrate, at pH 7.5 and 25°C) [Salvia rosmarinus]; 0.043 µmol/min/mg (with octan-3-ol as substrate, at pH 7.5 and 25°C) [Pseudomonas sp. TCU-HL1]; 0.069 µmol/min/mg (with (-)-exo-norborneol as substrate, at pH 7.5 and 25°C) [Pseudomonas sp. TCU-HL1]; 0.115 µmol/min/mg (with (+)-isoborneol as substrate, at pH 7.5 and 25°C) [Pseudomonas sp. TCU-HL1]; 0.122 µmol/min/mg (with (+/-)-borneol as substrate, at pH 7.5 and 25°C) [Pseudomonas sp. TCU-HL1]; 9.8 µmol/min/mg (isoform BDH1, substrate 2-hydroxyheptanol, pH 9, temperature not specified in the publication) [Salvia officinalis]; 10 µmol/min/mg (isoform BDH1, substrate 2-methylcyclohexanol, pH 9, temperature not specified in the publication) [Salvia officinalis]; 10 µmol/min/mg (isoform BDH2, substrate rac-borneol, pH 9, temperature not specified in the publication) [Salvia officinalis]; 13 µmol/min/mg (isoform BDH1, substrate 6-hydroxyoctanol, pH 9, temperature not specified in the publication) [Salvia officinalis]; 16 µmol/min/mg (isoform BDH2, substrate (-)-carveol, pH 9, temperature not specified in the publication) [Salvia officinalis]; 24 µmol/min/mg (isoform BDH1, substrate isoborneol, pH 9, temperature not specified in the publication) [Salvia officinalis]; 30 µmol/min/mg (isoform BDH1, substrate rac-borneol, pH 9, temperature not specified in the publication) [Salvia officinalis]
pH optimum: 7.5 [Salvia rosmarinus, Pseudomonas sp. TCU-HL1]
pH stability: 5-10.5 (isoform BDH1, 30 min, more than 50% residual activity) [Salvia officinalis]; 5-10.5 (the enzyme retains over 50% activity for pH values between 5.0 and 10.5 after 30 min of incubation. After 24 h of incubation, the activity showed little variation for pH between 5.5 and 10.5) [Salvia rosmarinus]
Crystal structure: sitting drop vapor diffusion method, using 0.1 M HEPES/NaOH pH 7.0 to pH 7.8, 5/4 pentaerythritol propoxylate 25% (v/v), 30%, 35%, 0.1 M and 0.2 M KCl [Salvia rosmarinus]
Cloning: expressed in Escherichia coli BL21(DE3) cells [Salvia rosmarinus]; expression in Escherichia coli [Salvia officinalis]
Purification: His-Trap column chromatography [Salvia rosmarinus]
Names used: BDH [Pseudomonas sp. TCU-HL1]; BDH1 [Salvia officinalis, Salvia rosmarinus]; BDH2 [Salvia officinalis]; borneol-type dehydrogenase 1 [Salvia rosmarinus]

Khine, A.; Yang, M.; Hu, A.; Lin, G.; Toh, Y.; Chen, H. Production of optically pure (-)-borneol by Pseudomonas monteilii TCU-CK1 and characterization of borneol dehydrogenase involved (2020), Enzyme Microb. Technol., 139, 109586 .
Organisms: Pseudomonas monteilii, Pseudomonas monteilii TCU-CK1
Substrates and products: (+)-borneol + NAD+ -> (+)-camphor + NADH + H+ [Pseudomonas monteilii, Pseudomonas monteilii TCU-CK1]; (+)-borneol + NAD+ -> (+)-camphor + NADH + H+ ((+)-borneol is the preferred substrate) [Pseudomonas monteilii, Pseudomonas monteilii TCU-CK1]; (-)-borneol + NAD+ -> (-)-camphor + NADH + H+ [Pseudomonas monteilii, Pseudomonas monteilii TCU-CK1]; (-)-borneol is an additional substrate, reaction of EC 1.1.1.227. (+)-Borneol is the preferred substrate [Pseudomonas monteilii, Pseudomonas monteilii TCU-CK1]; the recombinant enzyme does not use isopropanol, cyclohexanol, cyclopentanol, or(+/-)-2-butanol as alternative substrates, and NADP+ as a cofactor [Pseudomonas monteilii, Pseudomonas monteilii TCU-CK1]
Cofactors: NAD+ [Pseudomonas monteilii]
Inhibitors (-): (+)-Camphor [Pseudomonas monteilii]; (-)-Camphor [Pseudomonas monteilii]
Ki: 0.29 mM for (+)-Camphor (pH 7, 25°C) [Pseudomonas monteilii]; 0.29 mM for (+)-Camphor (at pH 7.0 and 25°C) [Pseudomonas monteilii]; 0.98 mM for (+)-Camphor (at pH 11.0 and 25°C) [Pseudomonas monteilii]; 0.98 mM for (+)-Camphor (pH 11, 25°C) [Pseudomonas monteilii]; 1.03 mM for (-)-Camphor (at pH 7.0 and 25°C) [Pseudomonas monteilii]; 1.07 mM for (-)-Camphor (at pH 11.0 and 25°C) [Pseudomonas monteilii]
KM: 0.13 mM for (+)-borneol (at pH 11.0 and 25°C) [Pseudomonas monteilii]; 0.13 mM for (+)-borneol (pH 11, 25°C) [Pseudomonas monteilii]; 0.14 mM for (+)-borneol (pH 7, 25°C) [Pseudomonas monteilii]; 0.14 mM for (+)-borneol (at pH 7.0 and 25°C) [Pseudomonas monteilii]; 0.64 mM for (-)-borneol (at pH 7.0 and 25°C) [Pseudomonas monteilii]; 0.85 mM for (-)-borneol (at pH 11.0 and 25°C) [Pseudomonas monteilii]
kcat: 11.3 s-1 for (-)-borneol (at pH 7.0 and 25°C) [Pseudomonas monteilii]; 29.4 s-1 for (-)-borneol (at pH 11.0 and 25°C) [Pseudomonas monteilii]; 75 s-1 for (+)-borneol (pH 7, 25°C) [Pseudomonas monteilii]; 75 s-1 for (+)-borneol (at pH 7.0 and 25°C) [Pseudomonas monteilii]; 209 s-1 for (+)-borneol (at pH 11.0 and 25°C) [Pseudomonas monteilii]; 209 s-1 for (+)-borneol (pH 11, 25°C) [Pseudomonas monteilii]
Function: physiological function (neither wild-tpe nor a gene deletion mutant is able to grow on (-)-borneol or (-)-camphor as sole carbon source. Both strains grow similarly on (+)-borneol or (+)-camphor) [Pseudomonas monteilii]
Subunits: x * 30000, SDS-PAGE [Pseudomonas monteilii]; x * 27400, calculated from amino acid sequence [Pseudomonas monteilii]; x * 30000, SDS-PAGE, x * 27400, calculated from sequence [Pseudomonas monteilii]
pH optimum: 11 [Pseudomonas monteilii]
pI: 4.8 (calculated from amino acid sequence) [Pseudomonas monteilii]; 4.8 (calculated fromn sequence) [Pseudomonas monteilii]
Stability: The enzyme activity is significantly inhibited by phosphate buffer in the alkaline range [Pseudomonas monteilii]
Cloning: expressed in Escherichia coli BL21(DE3) cells [Pseudomonas monteilii]
Purification: partial, using Phenyl-Sepharose hydrophobic interaction, Q-Sepharose Fast Flow and Mono-Q anion-exchange columns [Pseudomonas monteilii]; phenyl-Sepharose column chromatography, Q-Sepharose column chromatography and MonoQ column chromatography [Pseudomonas monteilii]
Names used: BDH [Pseudomonas monteilii]; BDH (cf. EC 1.1.1.227) [Pseudomonas monteilii]; TCK1_3449 [Pseudomonas monteilii]

Drienovska, I.; Kolanovic, D.; Chanique, A.; Sieber, V.; Hofer, M.; Kourist, R. Molecular cloning and functional characterization of a two highly stereoselective borneol dehydrogenases from Salvia officinalis L (2020), Phytochemistry, 172, 112227 .
Organisms: Salvia officinalis
Natural substrates and products: (+)-borneol + NAD+ -> (+)-camphor + NADH + H+; (+/-)-isoborneol + NAD+ -> (-)-camphor + NADH + H+
Substrates and products: (+)-borneol + (-)-isoborneol + NAD+ -> (+)-camphor + (-)-isoborneol + NADH + H+ (the reaction is catalyzed by isoform BDH1); (+)-borneol + NAD+ -> (+)-camphor + NADH + H+ (the reaction is catalyzed by isoform BDH2); (+/-)-isoborneol + NAD+ -> (-)-camphor + NADH + H+ (the reaction is catalyzed by isoform BDH2); (-)-borneol + NAD+ -> (-)-camphor + NADH + H+ (the reaction is catalyzed by isoform BDH2)
Cofactors: NAD+
KM: 0.048 mM for NAD+ (isoform BDH2, at pH 8.0 and 20°C); 0.16 mM for (+)-borneol (isoform BDH2, at pH 8.0 and 20°C)
kcat: 0.0049 s-1 for NAD+ (isoform BDH2, at pH 8.0 and 20°C); 0.005 s-1 for (+)-borneol (isoform BDH2, at pH 8.0 and 20°C)
kcat/KM: 0.031 mM-1 s-1 for (+)-borneol (isoform BDH2, at pH 8.0 and 20°C); 0.102 mM-1 s-1 for NAD+ (isoform BDH2, at pH 8.0 and 20°C)
Molecular weight: 124800 Da (gel filtration)
pH optimum: 9.5
Temperature optimum: 60 °C
Cloning: expressed in Escherichia coli BL21(DE3) cells
Purification: Ni-NTA affinity column chromatography
Names used: BDH1 (isoform); BDH2 (isoform)